Crosstalk between RNA metabolism and cellular stress responses during Zika virus replication
Crosstalk between RNA Metabolism and Cellular Stress Responses during Zika Virus Replication. Aarón Oyarzún-Arrau, et al. Pathogens. 2020 Mar;9(3):158. PMC7157488, F1

Crosstalk between RNA metabolism and cellular stress responses during Zika virus replication. ZIKV infection induces cellular stress that triggers different responses based on changes in RNA metabolism including the activation of innate immune response-related genes or changes in the methylation of host mRNA (a). In addition, viral replication at the endoplasmic reticulum (ER) generates ER-stress with the consequent triggering of the unfolded protein response (UPR) pathway (b).

Text mining of the figure suggests these Homo sapiens genes: TLR2, TLR4, TLR6, IFNR, TLR3, TBK1, MAVS, STAT2, IRF3, METTL14, FTO, ALKBH5, ATF6, EIF2A
